Pathway figure: Pathogenetic mechanisms in extranodal NK/T-cell lymphoma (ENKTL)
Paper: Extranodal NK/T-Cell Lymphomas: The Role of Natural Killer Cells and EBV in Lymphomagenesis. Atif Saleem, et al. Int J Mol Sci. 2020 Feb;21(4):1501. PMC7073055, F1
Automatic matches of the figure's words to Homo sapiens gene names (unchecked): IL2, IL10, IL9, ELL, LAT, IFNGR1, DOK2, JAK3, LCK, ITK, ZAP70, BCL2
Automatic matches of the figure's words to Mus musculus gene names (unchecked): Il2, Il10, Il9, Ell, El1, Lat, Ifngr1, Dok2, Jak3, Lck, Itk, Stat3, Zap70, Ezh2, Bcl2, Myc

Caption: Pathogenetic mechanisms in extranodal NK/T-cell lymphoma (ENKTL). (a) LMP-1, a member of the TNF receptor family, is constitutively activated and leads to ligand-independent activation of NF-kB and mitogen-activated protein kinase (MAPK). LMP1/EBNA2 viral proteins transcriptionally target c-myc and activate NF-kB, which translocates into the nucleus and regulates MYC to induce proliferation and activate survivin. They also increase the sensitivity of the infected cell to IL-2, which promotes growth. LMP-1 upregulates PD-L1, which is postulated to occur through the MAPK/NF-kB pathway. (b) LCK/ZAP70: the kinase LCK is activated after major histocompatibility complex (MHC)-peptide binding, or presumably by genetic alteration, and can then phosphorylate immunoreceptor tyrosine-based activation motifs (ITAMs), leading to the recruitment of the protein tyrosine kinase ZAP70. Lymphocyte-cell-specific protein-tyrosine kinase (LCK) activation can also lead to autophosphorylation of ZAP70, which in turn activates the LAT and SLP-76 and the PLC-γ and MEK/extracellular signal-regulated kinase (ERK) pathways. The recruitment and activation of LAT and its subsequent recruitment of several molecules such as GRAP2 and ITK, modulate T-cell transcriptional regulation and gene expression related to survival, apoptosis, proliferation, and migration of T-cells. Docking protein 2 (DOK2) can impart negative feedback on NK-cell activation with presumed inhibition of ZAP-70. LCK activation also leads to the phosphorylation and activation of ITK. (c) JAK/STAT and EZH2: JAK/STAT represents a pro-proliferative signaling pathway, mutations in which can cause constitutive activation in ENKTL. JAK3 and STAT3 phosphorylation have been reported to occur in a majority of tested ENKTL cases and can also cause presumed activation of this pathway. Enhancer of zeste homolog 2 (EZH2) is a histone methyltransferase and part of the PRC2 complex and is involved in epigenetic regulation. Phosphorylation of EZH2 by JAK3 can initiate dissociation of PRC2 which leads to decreased H3K27me3 levels and confers EZH2 independent activity as a transcriptional coactivator for genes involved in DNA replication and tumor invasion. Abbreviations: LMP-1: latent membrane protein 1; TNF: tumor necrosis factor; NF-kB: Nuclear Factor kappa-light-chain-enhancer of activated B cells; IL-2: interleukin-2; PD-L1: programmed death ligand 1; ZAP70: zeta-chain associated protein kinase 70; JAK/STAT: Janus kinase/signal transducer and activator of transcription; LAT: linker for activation of T-cells; SLP-76: SH2 domain containing leukocyte protein of 76kDa; PLC-γ: phospholipase C-γ; MEK: mitogen-activated protein/extracellular signal-regulated kinase kinase; GRAP2: GRB2 related adaptor protein 2; ITK: inducible T cell kinase; EZH2: enhancer of zeste homolog 2; JAK3: Janus kinase 3; STAT3: signal transducer and activator of transcription 3; PRC2: polycomb repressive complex 2.
